Kinetic measurements of one enzymatic reaction
Bacillus subtilis: Thiolester hydrolases (EC 3.1.2), srfAD (Q08788). Source: Characterization of the surfactin synthetase C-terminal thioesterase domain as a cyclic depsipeptide synthase (PMID 12416979).
  forward direction

Reaction: H2O + epsilon-Hydroxyhexanoyl-L-glutamyl-L-leucyl-2,3-diaminopropionyl-L-valyl-L-aspartyl-D-leucyl-L-leucyl-N-acetylcysteamine thioester <-> N-Acetylcysteamine + epsilon-Hydroxyhexanoyl-L-glutamyl-L-leucyl-2,3-diaminopropionyl-L-valyl-L-aspartyl-D-leucyl-L-leucine (SABIO-RK)